MNXR114603: reaction in the MetaNetX namespace

Reaction: acarbose 7(IV)-phosphate = acarbose
Not balanced or not checked.

The same reaction in each source database:
- KEGG R11305: Acarbose 7IV-phosphate <=> Acarbose
